Aspartate carbamoyltransferase (gene PYRB, UniProt B9EB66, HMDBP12585); also called Aspartate transcarbamylase, ATCase

Organism: Macrococcoides caseolyticum JCSC5402
EC: 2.1.3.2
Domains: OTCace (PF00185), OTCace_N (PF02729)

Associated metabolites:
Carbamoyl

Pathways:
Alanine, aspartate and glutamate metabolism (map00250); Biosynthesis of cofactors (map01240); Pyrimidine metabolism (map00240); UMP biosynthesis via de novo pathway

Gene Ontology:
Biological process: cellular amino acid metabolic process; 'de novo' pyrimidine nucleobase biosynthetic process; 'de novo' UMP biosynthetic process
Molecular function: amino acid binding; aspartate carbamoyltransferase activity

References:
PMID 19074389